HAF and pVHL participate in two overlapping but distinct HIF-1A regulatory pathways
Hypoxia-Associated Factor, a Novel E3-Ubiquitin Ligase, Binds and Ubiquitinates Hypoxia-Inducible Factor 1α, Leading to Its Oxygen-Independent Degradation   . Mei Yee Koh, et al. Mol Cell Biol. 2008 Dec;28(23):7081-7095. PMC2593390, FIG. 8

HAF and pVHL participate in two overlapping but distinct HIF-1α regulatory pathways. HAF regulates the basal levels of HIF-1α in an oxygen-independent pathway and degrades HIF-1α in normoxia and hypoxia, whereas pVHL maintains low HIF-1α levels only in normoxia in an oxygen-dependent pathway. Together the two parallel but complementary pathways determine the total levels of HIF-1α.

Text mining of the figure suggests these Homo sapiens genes: SART1, HIF1A, SETD2
